# The Synthetic Self-assembled Mannitol-based Nanotube Pore (SSMNP) Family (TC 1.D.173)

Transporter Classification Database family. Class 1: Channels/Pores; subclass 1.D: Non-Ribosomally Synthesized Channels.

The Synthetic Self-assembled Mannitol-based Nanotube Pore (SSMNP) Family Dimeric self-assembly of individual mannitol units through intermolecular H-bonding of −OH groups, leads to the formation of fibrils (Malla et al. 2021). In the presence of anions, higher ordered structures can be formed in a lipid bilayer. The ion transport profile revealed thermodynamically favorable ion channel formation with the channel being Cl selective. Molecular dynamics studies provided additional support for the formation of rosette assembly and also revealed that the hopping mechanism is operating during Cl ion transport through the channel, i. e., the Cl ion jumps from one rosette to another in the lumen of the channel. This whole process is thermodynamically driven by H-bonding of the anion with −OH groups (Malla et al. 2021). The design was modified with a vicinal diol system where the ion transport activity is tuned by varying the lipophilicity of the individual monomeric units for better permeation through the lipid bilayer membrane. An assembly of such rosettes leads to the formation of higher-order supramolecular assemblies, i.e., M2,n, to form an effective channel in the lipid bilayer. The side chains were varied to vary the lipophilicity of individual monomers, which tunes the transport activity (Malla et al. 2021).